MNXR101554: N-Methylhistamine:oxygen oxidoreductase (deaminating)

Reaction: 1-methylimidazole-4-acetaldehyde (MNXM5416) + NH4(+) (MNXM729302) + H2O2 (MNXM732620) = N(tau)-methylhistamine (MNXM733449) + O2 (MNXM735438) + H2O (WATER)
Mass and charge balanced.
Compounds:
- 1-methylimidazole-4-acetaldehyde (MNXM5416; chebi:28104), C6H8N2O, charge 0, SMILES CN1C=NC(CC=O)=C1
- NH4(+) (MNXM729302; chebi:28938), H4N, charge 1, SMILES [H][N+]([H])([H])[H]
- H2O2 (MNXM732620; chebi:16240), H2O2, charge 0, SMILES [H]OO[H]
- N(tau)-methylhistamine (MNXM733449; chebi:58600), C6H12N3, charge 1, SMILES CN1C=NC(CC[NH3+])=C1
- O2 (MNXM735438; chebi:15379), O2, charge 0, SMILES O=O
- H2O (WATER; mnx:WATER), H2O, charge 0, SMILES [H]O[H]
EC numbers: 1.4.3.22 (diamine oxidase); 1.4.3.4 (monoamine oxidase)

The same reaction in each source database:
- BiGG MHISOR (N-Methylhistamine:oxygen oxidoreductase (deaminating)): Hydrogen peroxide + Ammonium + 3-Methylimidazole acetaldehyde = H2O H2O + O2 O2 + N-Methylhistamine
- KEGG R04674 (N-methylhistamine:oxygen oxidoreductase (deaminating)): N-Methylhistamine + H2O + Oxygen <=> Methylimidazole acetaldehyde + Ammonia + Hydrogen peroxide
- Rhea 78367: N(tele)-methylhistamine + O2 + H2O = 1-methylimidazole-4-acetaldehyde + H2O2 + NH4(+)
- ModelSEED rxn03195 (N-Methylhistamine:oxygen oxidoreductase (deaminating) (copper-containing); (copper-containing); N-Methylhistamine:oxygen oxidoreductase (deaminating); R04674): H2O + O2 + 3-Methylhistamine = NH3 + H2O2 + Methylimidazoleacetaldehyde
- VMH MHISOR: Water + O2 + N(tele)-methylhistaminium => Hydrogen peroxide + Ammonium + 1-methylimidazole-4-acetaldehyde
